Glycine cleavage system H protein, mitochondrial (gene GCSH, UniProt P23434, HMDBP03058)

Organism: Homo sapiens
Type: enzyme
Location: Mitochondrion
General function: Involved in glycine catabolic process
Specific function: The glycine cleavage system catalyzes the degradation of glycine. The H protein shuttles the methylamine group of glycine from the P protein to the T protein.
Domains: GCV_H (PF01597)

Reactions:
reaction R01221 (experimental data)

Associated metabolites:
Glycine (PMID 17361008); (R)-Lipoic acid; Tetrahydrofolic acid; NAD; 5,10-Methylene-THF; Ammonia; Carbon dioxide; NADH; Hydrogen Ion

Pathways:
Glyoxylate and dicarboxylate metabolism (map00630); Nitrogen metabolism (map00910)

Gene Ontology:
Biological process: glycine catabolic process; glycine decarboxylation via glycine cleavage system
Cellular component: glycine cleavage complex; mitochondrion
Component: membrane-bounded organelle; intracellular membrane-bounded organelle; organelle; glycine cleavage complex; protein complex; macromolecular complex; mitochondrion
Molecular function: aminomethyltransferase activity
Process: metabolic process; cellular amino acid and derivative metabolic process; cellular metabolic process; serine family amino acid metabolic process; cellular amino acid metabolic process; glycine decarboxylation via glycine cleavage system; glycine catabolic process; glycine metabolic process

References:
PMID 15489334, PMID 1671321, PMID 2025283